MNXR170578: reaction in the MetaNetX namespace

Reaction: UDP + all-trans-4-oxoretinoate 1-O-(beta-D-glucuronate) = UDP-alpha-D-glucuronate + all-trans-4-oxoretinoate
Mass and charge balanced.
Compounds:
- UDP (MNXM1102128; chebi:58223), C9H11N2O12P2, charge -3, SMILES O=C1C=CN([C@@H]2O[C@H](COP(=O)([O-])OP(=O)([O-])[O-])[C@@H](O)[C@H]2O)C(=O)N1
- all-trans-4-oxoretinoate 1-O-(beta-D-glucuronate) (MNXM150107; chebi:139185), C26H33O9, charge -1, SMILES CC1=C(/C=C/C(C)=C/C=C/C(C)=C/C(=O)O[C@@H]2O[C@H](C(=O)[O-])[C@@H](O)[C@H](O)[C@H]2O)C(C)(C)CCC1=O
- UDP-alpha-D-glucuronate (MNXM1104890; chebi:58052), C15H19N2O18P2, charge -3, SMILES O=C1C=CN([C@@H]2O[C@H](COP(=O)([O-])OP(=O)([O-])O[C@H]3O[C@H](C(=O)[O-])[C@@H](O)[C@H](O)[C@H]3O)[C@@H](O)[C@H]2O)C(=O)N1
- all-trans-4-oxoretinoate (MNXM6902; chebi:134186), C20H25O3, charge -1, SMILES CC1=C(/C=C/C(C)=C/C=C/C(C)=C/C(=O)[O-])C(C)(C)CCC1=O

The same reaction in each source database:
- Rhea 55784: all-trans-4-oxoretinoate + UDP-alpha-D-glucuronate = all-trans-4-oxoretinoate 1-O-(beta-D-glucuronate) + UDP
